PA700-20S-PA28 complex
Homo sapiens, CORUM

The proteasome is an essential component of the ATP-dependent proteolytic pathway in eukaryotic cells and is responsible for the degradation of most cellular proteins (for reviews see PMID:8811196 and PMID:10872471). It contains a barrel-shaped proteolytic core complex (the 20S proteasome), and is capped at one or both ends by regulatory complexes like the 19S complex (PMID:11812135), modulator (PMID:8621709), PA28 (PMID:9325261) and PA28gamma (PMID:9325261). Interferon-gamma (IFN-gamma) alters the peptide-degrading specificity of proteasomes and produces an immunoproteasome responsible for accelerated processing of nonself endogenous antigens by inducing the replacement of subunits Psmb5, Psmb6 and Psmb7 by Psmb8, Psmb9 and Psmb10, respectively.

Synonyms: PA700-20S-11S complex
Functions: protein binding; peptidase activator activity; proteasome-mediated ubiquitin-dependent protein catabolic process
Drugs: We have not found any information about the effect of bortezomib, carfilzomib or ixazomib on the PA700-20S-PA28 complex.
Cell line: blood
Purification: cosedimentation through density gradient
Reference: PMID 11676531

Subunits (36):
- PSMA1 (proteasome 20S subunit alpha 1): Proteasome subunit alpha type-1
- PSMA2 (proteasome 20S subunit alpha 2): Proteasome subunit alpha type-2
- PSMA3 (proteasome 20S subunit alpha 3): Proteasome subunit alpha type-3
- PSMA4 (proteasome 20S subunit alpha 4): Proteasome subunit alpha type-4
- PSMA5 (proteasome 20S subunit alpha 5): Proteasome subunit alpha type-5
- PSMA6 (proteasome 20S subunit alpha 6): Proteasome subunit alpha type-6
- PSMA7 (proteasome 20S subunit alpha 7): Proteasome subunit alpha type-7
- PSMB1 (proteasome 20S subunit beta 1): Proteasome subunit beta type-1
- PSMB2 (proteasome 20S subunit beta 2): Proteasome subunit beta type-2
- PSMB3 (proteasome 20S subunit beta 3): Proteasome subunit beta type-3
- PSMB4 (proteasome 20S subunit beta 4): Proteasome subunit beta type-4
- PSMB5 (proteasome 20S subunit beta 5): Proteasome subunit beta type-5
- PSMB6 (proteasome 20S subunit beta 6): Proteasome subunit beta type-6
- PSMB7 (proteasome 20S subunit beta 7): Proteasome subunit beta type-7
- PSMC1 (proteasome 26S subunit, ATPase 1): 26S proteasome regulatory subunit 4
- PSMC2 (proteasome 26S subunit, ATPase 2): 26S proteasome regulatory subunit 7
- PSMC3 (proteasome 26S subunit, ATPase 3): 26S proteasome regulatory subunit 6A
- PSMC4 (proteasome 26S subunit, ATPase 4): 26S proteasome regulatory subunit 6B
- PSMC5 (proteasome 26S subunit, ATPase 5): 26S proteasome regulatory subunit 8
- PSMC6 (proteasome 26S subunit, ATPase 6): 26S proteasome regulatory subunit 10B
- PSMD1 (proteasome 26S subunit, non-ATPase 1): 26S proteasome non-ATPase regulatory subunit 1
- PSMD10 (proteasome 26S subunit, non-ATPase 10): 26S proteasome non-ATPase regulatory subunit 10
- PSMD11 (proteasome 26S subunit, non-ATPase 11): 26S proteasome non-ATPase regulatory subunit 11
- PSMD12 (proteasome 26S subunit, non-ATPase 12): 26S proteasome non-ATPase regulatory subunit 12
- PSMD13 (proteasome 26S subunit, non-ATPase 13): 26S proteasome non-ATPase regulatory subunit 13
- PSMD14 (proteasome 26S subunit, non-ATPase 14): 26S proteasome non-ATPase regulatory subunit 14
- PSMD2 (proteasome 26S subunit ubiquitin receptor, non-ATPase 2): 26S proteasome non-ATPase regulatory subunit 2
- PSMD3 (proteasome 26S subunit, non-ATPase 3): 26S proteasome non-ATPase regulatory subunit 3
- PSMD4 (proteasome 26S subunit ubiquitin receptor, non-ATPase 4): 26S proteasome non-ATPase regulatory subunit 4
- PSMD5 (proteasome 26S subunit, non-ATPase 5): 26S proteasome non-ATPase regulatory subunit 5
- PSMD6 (proteasome 26S subunit, non-ATPase 6): 26S proteasome non-ATPase regulatory subunit 6
- PSMD7 (proteasome 26S subunit, non-ATPase 7): 26S proteasome non-ATPase regulatory subunit 7
- PSMD8 (proteasome 26S subunit, non-ATPase 8): 26S proteasome non-ATPase regulatory subunit 8
- PSMD9 (proteasome 26S subunit, non-ATPase 9): 26S proteasome non-ATPase regulatory subunit 9
- PSME1 (proteasome activator subunit 1): Proteasome activator complex subunit 1
- PSME2 (proteasome activator subunit 2): Proteasome activator complex subunit 2
